Text mining of the figure suggests these Homo sapiens genes: FAS, PC, EPX, FAH, LPA
Text mining of the figure suggests these Mus musculus genes: Fas, fa, pc, Epx, Fah, Tag

Caption: Overview of FA synthesis and TAG assembly in plants. The conversion of acetyl-CoA to malonyl-CoA by ACCase is the first committed step in fatty acid synthesis in plastids. With acetyl-CoA serving as the starting unit, the acyl chain is extended by sequential condensation of two-carbon units from malonyl-ACP by FAS complex. FAs exported from plastids enter the acyl-CoA pool in the ER and can be incorporated into PC, where acyl groups are modified and re-enter the acyl-CoA pool thorough acyl editing. The Kennedy pathway incorporates acyl-CoA into glycerolipids via sequential acylation of G3P by GPAT, LPAT and DGAT. TAG can be synthesized through acyl-CoA-dependent (DGAT converting DAG and acyl-CoA to TAG) and acyl-CoA-independent (PDAT synthesizing TAG from DAG and PC) pathways. TAGs are packaged into LDs and protected by LD-associated proteins. ACCase, acetyl-CoA carboxylase; ACP, acyl carrier protein; CoA, coenzyme A; MCMT, malonyl-CoA: ACP malonyltransferase; FAS, fatty acid synthase; FATA/B, fatty acyl thioesterase A/B; ALT, acyl-lipid thioesterase; FAE, fatty acid elongase; GPAT, glycerol-3-phosphate acyltransferase; LPAT, lysophosphatidyl acyltransferase; PAP, phosphatidic acid phosphatase; DGAT, diacylglycerol:acyl-CoA acyltransferase; PDAT: phospholipid:diacylglycerol acyltransferase; PLC, phospholipase C; PDCT, phosphatidylcholine:diacylglycerol cholinephosphotransferase; LPCAT, lysophosphatidylcholine acyltransferase; PLA, phospholipase A; CPS, cyclopropane synthase; EPX, epoxygenase; FAD, fatty acid desaturase; FAH; fatty acyl hydroxylase; FADX, fatty acid conjugase; G3P, glycerol-3-phosphate; LPA, lysophosphatidic acid; PA, phosphatidic acid; DAG, diacylglycerol; PC, phosphatidylcholine; LPC, lysophosphatidylcholine; TAG, triacylglycerol.
Paper: A toolkit for plant lipid engineering: Surveying the efficacies of lipogenic factors for accumulating specialty lipids. Yingqi Cai, et al. Front Plant Sci. 2022;13:1064176. PMC9795026, F1
Pathway figure: Toolkit for plant lipid engineering: Surveying the efficacies of lipogenic factors for accumulating specialty lipids
